Exogenous spermidine inhibits trastuzumab-induced cardiomyocyte pyroptosis Schematic illustration of trastuzumab-induced cardiomyocyte pyroptosis, and exogenous spermidine blocking the action of trastuzumab by promoting mitochondrial biosynthesis
Exogenous SPD inhibits trastuzumab-mediated cardiomyocyte pyroptosis through SIRT3-regulated mitochondrial quality control. Xue Yu, et al. Int J Biol Sci. 2025;21(9). PMC12223783, F11

Exogenous spermidine inhibits trastuzumab-induced cardiomyocyte pyroptosis Schematic illustration of trastuzumab-induced cardiomyocyte pyroptosis, and exogenous spermidine blocking the action of trastuzumab by promoting mitochondrial biosynthesis. Trastuzumab binds to the HER2 receptor on the cell membrane and induces cleavage of the GSDMD, which in turn causes cardiomyocyte pyroptosis. Exogenous spermidine promotes the expression of PGC-1α in the nucleus, promotes the expression of mitochondrial biosynthesis pathway proteins, inhibits mitochondrial oxidative stress, promotes the function of mitochondria, and inhibits cellular pyroptosis, in which SIRT3 plays an important role. PGC-1α: peroxisome proliIerators-activated receptor γ coactivator lα; ERRα: estrogen receptor related receptor α; NRFs: nuclar respiratory factors; TFAM: mitochondrial transcription factor A; COXI-V: cytochrome c oxidase subunit I-V; GSDMD: gasdermin D; HER2: human epidermal growth factor receptor 2

Possible Homo sapiens genes, matched automatically to the figure's text: TFAM, SIRT3, GSDMD
